MNXR152138: Dipeptide transport via ABC system gly asp

Reaction: H(+) (MNXM1) [side 1] + ADP (MNXM40333) [side 1] + Gly asp L (MNXM731368) [side 1] + phosphate (MNXM9) [side 1] = ATP (MNXM3) [side 1] + Gly asp L (MNXM731368) [side 2] + H2O (WATER) [side 1]
Mass and charge balanced. Transport between compartments.

The same reaction in each source database:
- BiGG DIPEPabc13 (Dipeptide transport via ABC system gly asp): ADP C10H12N5O10P2 [cytosol] + H+ [cytosol] + Phosphate [cytosol] + Gly asp L C6H9N2O5 [cytosol] = ATP C10H12N5O13P3 [cytosol] + H2O H2O [cytosol] + Gly asp L C6H9N2O5 [extracellular]
